Reaction: 1,2-Diacyl-sn-glycerol(16:1(9Z)/20:5(5Z,8Z,11Z,14Z,17Z)) + Phosphatidylcholine(18:0/16:1(9Z)) = 1-18:0-2-lysophosphatidylcholine + Triacylglycerol (16:1(9Z)/20:5(5Z,8Z,11Z,14Z,17Z)/16:1(9Z))
Not balanced or not checked.

The same reaction in each source database:
- BiGG: 1-18:0-2-lysophosphatidylcholine + Triacylglycerol (16:1(9Z)/20:5(5Z,8Z,11Z,14Z,17Z)/16:1(9Z)) = 1,2-Diacyl-sn-glycerol(16:1(9Z)/20:5(5Z,8Z,11Z,14Z,17Z)) + Phosphatidylcholine(18:0/16:1(9Z))

Names: Phospholipid: diacylglycerol acyltransferase (16:1(9Z)/20:5(5Z,8Z,11Z,14Z,17Z)/16:1(9Z))

Source identifiers: BiGG PLDAGAT_HDE_EPA_HDE_PC_4_c
MetaNetX MNXR161295
